MNXR200447: type 1 galactoside alpha-(1,2)-fucosyltransferase

Reaction: GDP + lacto-N-fucopentaose I + H(+) = GDP-beta-L-fucose + beta-D-Gal-(1->3)-beta-D-GlcNAc-(1->3)-beta-D-Gal-(1->4)-D-Glc
Mass and charge balanced.
Compounds:
- GDP (MNXM1103285; chebi:58189), C10H12N5O11P2, charge -3, SMILES NC1=NC2=C(N=CN2[C@@H]2O[C@H](COP(=O)([O-])OP(=O)([O-])[O-])[C@@H](O)[C@H]2O)C(=O)N1
- lacto-N-fucopentaose I (MNXM1560087; metacycM:CPD-26512), C32H55NO25, charge 0, SMILES CC(=O)N[C@H]1[C@H](O[C@H]2[C@@H](O)[C@@H](CO)O[C@@H](O[C@H]3[C@H](O)[C@@H](O)C(O)O[C@@H]3CO)[C@@H]2O)O[C@H](CO)[C@@H](O)[C@@H]1O[C@@H]1O[C@H](CO)[C@H](O)[C@H](O)[C@H]1O[C@H]1O[C@@H](C)[C@@H](O)[C@@H](O)[C@@H]1O
- H(+) (MNXM1; mnx:PROTON), H, charge 1, SMILES [H+]
- GDP-beta-L-fucose (MNXM1364176; chebi:57273), C16H23N5O15P2, charge -2, SMILES C[C@@H]1O[C@H](OP(=O)([O-])OP(=O)([O-])OC[C@H]2O[C@@H](N3C=NC4=C3N=C(N)NC4=O)[C@H](O)[C@@H]2O)[C@@H](O)[C@H](O)[C@@H]1O
- beta-D-Gal-(1->3)-beta-D-GlcNAc-(1->3)-beta-D-Gal-(1->4)-D-Glc (MNXM733643; chebi:30248), C26H45NO21, charge 0, SMILES CC(=O)N[C@H]1[C@H](O[C@H]2[C@@H](O)[C@@H](CO)O[C@@H](O[C@H]3[C@H](O)[C@@H](O)C(O)O[C@@H]3CO)[C@@H]2O)O[C@H](CO)[C@@H](O)[C@@H]1O[C@@H]1O[C@H](CO)[C@H](O)[C@H](O)[C@H]1O
EC numbers: 2.4.1.69 (type 1 galactoside alpha-(1,2)-fucosyltransferase)

The same reaction in each source database:
- MetaCyc RXN-23983: GDP-beta-L-fucose + lacto-N-tetraose => lacto-N-fucopentaose I + GDP + H+
